MNXR196947: reaction in the MetaNetX namespace

Reaction: (2E,4Z,5E)-2-hydroxy-7-oxo-(2-oxoethylidene)hepta-2,5-dienoate = 2-hydroxy-4-[(1E)-3-oxoprop-1-en-1-yl]-2H-pyran-6-carboxylate
Mass and charge balanced.

The same reaction in each source database:
- MetaCyc RXN-16808: (2E,4Z,5E)-2-hydroxy-7-oxo-(2-oxoethylidene)hepta-2,5-dienoate => 2-hydroxy-4-[(1E)-3-oxoprop-1-en-1-yl]-2H-pyran-6-carboxylate
